hsa-miR-6740-5p
Homo sapiens, miRTarBase

Content: experimentally tested microRNA to target interactions; genes are those of the organism named

Weak evidence from HITS-CLIP, PMID 19536157 (5):
- DLC1 (DLC1 Rho GTPase activating protein)
- DYRK4 (dual specificity tyrosine phosphorylation regulated kinase 4)
- GDE1 (glycerophosphodiester phosphodiesterase 1)
- RPTN (repetin)
- TRMT13 (tRNA methyltransferase 13)

Weak evidence from HITS-CLIP, PMID 23313552 (3):
- NSA2 (NSA2 ribosome biogenesis factor)
- MINK1 (misshapen like kinase 1)
- HBS1L (HBS1 like translational GTPase)

Weak evidence from HITS-CLIP, PMID 23824327 (17):
GREM1 SIX1 BMP5 NMNAT2 CBY3 CD3D TBCK ATP6V1A GK5 CACNG8 CCDC39 ZMAT1 ERGIC2 SLC6A8 CLEC17A P3H2 RAB3IP

Weak evidence from HITS-CLIP, PMID 24906430 (1):
GLI2

Weak evidence from PAR-CLIP, PMID 20371350 (3):
CTCF SOX4 IGFBP5

Weak evidence from PAR-CLIP, PMID 21572407 (4):
ATXN1, ARF1, ANKS1A, RAP2C

Weak evidence from PAR-CLIP, PMID 22012620 (2):
MALT1, PDZD8

Weak evidence from PAR-CLIP, PMID 22100165 (1):
- NUFIP2 (nuclear FMR1 interacting protein 2)

Weak evidence from PAR-CLIP, PMID 23446348 (1):
SRM

Weak evidence from PAR-CLIP, PMID 23592263 (9):
ATXN1L, BAMBI, BTG2, CCDC6, DYNLL1, IGF1R, PGPEP1, SCD, WNT10B

Weak evidence from PAR-CLIP, PMID 26701625 (7):
- CDKN1A (cyclin dependent kinase inhibitor 1A)
- EIF1AD (eukaryotic translation initiation factor 1A domain containing)
- GOT1 (glutamic-oxaloacetic transaminase 1)
- IARS1 (isoleucyl-tRNA synthetase 1)
- KDM2A (lysine demethylase 2A)
- MARS2 (methionyl-tRNA synthetase 2, mitochondrial)
- PTMA (prothymosin alpha)

Weak evidence from PAR-CLIP, PMID 27292025 (2):
- DCAF12 (DDB1 and CUL4 associated factor 12)
- REEP3 (receptor accessory protein 3)
